HLo 7
organism not stated, Comparative Toxicogenomics Database, MeSH C058577

Interactions in context:
- HLo 7 inhibits the reaction [cyclohexyl methylphosphonofluoridate results in decreased activity of ACHE protein] (PMID 20096273)
- HLo 7 inhibits the reaction [S-(N,N-diethylaminoethyl) isobutyl methylphosphothiolate results in decreased activity of ACHE protein] (PMID 20096273)
- HLo 7 inhibits the reaction [Soman results in decreased activity of ACHE protein] (PMID 20096273)
